Tetrahydrofolate interconversion in Synechococcus sp. (strain JA-3-3Ab) (Cyanobacteria bacterium Yellowstone A-Prime)

Class: One-carbon metabolism

Member: Bifunctional protein FolD, gene folD (CYA_1974), UniProt Q2JT84, EC 1.5.1.5, 3.5.4.9
  (6R)-5,10-methylene-5,6,7,8-tetrahydrofolate + NADP(+) = (6R)-5,10-methenyltetrahydrofolate + NADPH [RHEA:22812]
  (6R)-5,10-methenyltetrahydrofolate + H2O = (6R)-10-formyltetrahydrofolate + H(+) [RHEA:23700]
  Evidence for the pathway: by sequence model
Member: Serine hydroxymethyltransferase, gene glyA (CYA_2015), UniProt Q2JT50, EC 2.1.2.1
  (6R)-5,10-methylene-5,6,7,8-tetrahydrofolate + glycine + H2O = (6S)-5,6,7,8-tetrahydrofolate + L-serine [RHEA:15481]
  Cofactors: pyridoxal 5'-phosphate
  Location: Cytoplasm
  Evidence for the pathway: by sequence model
